Cartilagineal
KEGG compound C17102

[Properties]
Formula: C10H11Cl3O
Exact mass: 251.9875
Mol weight: 253.55

[Cross-references]
CAS: 53915-35-8
PubChem: 96023575
ChEBI: 80928
KNApSAcK: C00010394
J-GLOBAL: J10.845F
